Organism: Rickettsia prowazekii (strain Madrid E)

Sub-pathway: dUMP from dCTP (dUTP route)
Step 1 of 2: dCTP deaminase, gene dcd (RP069), UniProt Q9ZE77, EC 3.5.4.13
  dCTP + H2O + H(+) = dUTP + NH4(+) [RHEA:22680]
  Function: Catalyzes the deamination of dCTP to dUTP.
  Evidence for the pathway: by sequence model
Step 2 of 2: Deoxyuridine 5'-triphosphate nucleotidohydrolase, gene dut (RP399), UniProt Q9ZDD2, EC 3.6.1.23
  dUTP + H2O = dUMP + diphosphate + H(+) [RHEA:10248]
  Cofactors: Mg(2+)
  Function: This enzyme is involved in nucleotide metabolism: it produces dUMP, the immediate precursor of thymidine nucleotides and it decreases the intracellular concentration of dUTP so that uracil cannot be incorporated into DNA.
  Evidence for the pathway: by sequence model

Pathway: dUMP biosynthesis (pyrimidine metabolism) in Rickettsia prowazekii (strain Madrid E).
